Photosynthesis pathway in AAPs
Phenomenal Diversity of the Photosynthetic Apparatus Evolved in Aerobic Anoxygenic Phototrophs. Vladimir Yurkov, et al. Microorganisms. 2025 Nov;13(11). PMC12654162, F3

Photosynthesis pathway in AAPs. Lines indicate movement of hυ (red), e− (black), and protons (grey). Abbreviations: Q, quinone; BC, bacteriochlorophyll; BP, bacteriopheophytin; cyt, cytochrome; LH, light-harvesting complex; RC, reaction center
